Cd244: innate immunity interactions
Curated in InnateDB. Organism: Mus musculus.

- Tal1 interacts with Cd244 (physical association; Cd244 dna). chromatin immunoprecipitation assay, hematopoietic progenitor cell, hematopoietic cell line, PMID 19346495